Organism: Escherichia coli K-12 MG1655
EC: 1.3.1.9
Location: Cell inner membrane; Peripheral membrane protein
General function: Involved in enoyl-[acyl-carrier-protein] reductase (NADH) activity
Specific function: Acyl-[acyl-carrier-protein] + NAD(+) = trans- 2,3-dehydroacyl-[acyl-carrier-protein] + NADH

## Reactions
Butyryl-[acp] + NAD <=> But-2-enoyl-[acyl-carrier protein] + NADH + Hydrogen ion
Dodecanoyl-[acyl-carrier protein] + NAD <=> trans-Dodec-2-enoyl-[acp] + NADH + Hydrogen ion
Hexanoyl-[acp] + NAD <=> trans-Hex-2-enoyl-[acp] + NADH + Hydrogen ion
Octanoyl-[acp] + NAD <=> trans-Oct-2-enoyl-[acp] + NADH + Hydrogen ion
Decanoyl-[acp] + NAD <=> trans-Dec-2-enoyl-[acp] + NADH + Hydrogen ion
Tetradecanoyl-[acp] + NAD <=> trans-Tetradec-2-enoyl-[acp] + NADH + Hydrogen ion
Hexadecanoyl-[acp] + NAD <=> trans-Hexadec-2-enoyl-[acp] + NADH + Hydrogen ion
(2E)-Octadecenoyl-[acp] + NADH + Hydrogen ion <=> Octadecanoyl-[acyl-carrier protein] + NAD
Acyl-[acyl-carrier protein] + NAD <=> trans-2,3-Dehydroacyl-[acyl-carrier protein] + NADH + Hydrogen ion
Glutaryl-[acp] methyl ester + NADP <= NADPH + Hydrogen ion + Enoylglutaryl-[acp] methyl ester
NADPH + Hydrogen ion + an enoylpimeloyl-[acp] methyl ester => NADP + a pimeloyl-[acp] methyl ester
trans-2-enoyl-[acyl-carrier protein] + Hydrogen ion + NADPH => NADP + 2,3,4-saturated fatty acyl-[acp]
trans-Δ3-cis-Δ5-dodecenoyl-[acp] + Hydrogen ion + NADH => cis-Δ5-dodecenoyl-[acp]  + NAD
trans-Δ3-cis-Δ9-hexadecenoyl-[acp] + Hydrogen ion + NADH => NAD + a palmitoleoyl-[acp]
cis-vaccen-2-enoyl-[acp] + Hydrogen ion + NADH => NAD + a cis-vaccenoyl-[acp]
trans-2-enoyl-[acyl-carrier protein] + Hydrogen ion + NADH => NAD + 2,3,4-saturated fatty acyl-[acp]
crotonyl-[acp] + Hydrogen ion + NADH => NAD + butyryl-[acp]
trans hex-2-enoyl-[acp] + Hydrogen ion + NADH => NAD + hexanoyl-[acyl-carrier-protein]
trans oct-2-enoyl-[acp] + Hydrogen ion + NADH => NAD + Octanoyl-[acyl-carrier protein]
a trans-Δ2-decenoyl-[acp]  + Hydrogen ion + NADH => NAD + decanoyl-[acp]
trans dodec-2-enoyl-[acp] + Hydrogen ion + NADH => NAD + dodecanoyl-[acp]
Hydrogen ion + NADH + trans hexadecenoyl-[acp] => NAD + palmitoyl-[acp]
But-2-enoyl-[acyl-carrier protein] + Hydrogen ion + NADH => Butyryl-ACP (n-C4:0ACP) + NAD
But-2-enoyl-[acyl-carrier protein] + Hydrogen ion + NADPH => Butyryl-ACP (n-C4:0ACP) + NADP
Hydrogen ion + NADH + trans-3-cis-11-vacceoyl-[acyl-carrier protein] => NAD + cis-octadec-11-enoyl-[acyl-carrier protein] (n-C18:1)
Hydrogen ion + NADH + trans-3-cis-5-dodecenoyl-[acyl-carrier protein] => cis-dodec-5-enoyl-[acyl-carrier protein] (n-C12:1) + NAD
Hydrogen ion + NADH + trans-3-cis-7-myristoleoyl-[acyl-carrier protein] => NAD + cis-tetradec-7-enoyl-[acyl-carrier protein] (n-C14:1)
Hydrogen ion + NADH + trans-3-cis-9-palmitoleoyl-[acyl-carrier protein] => cis-hexadec-9-enoyl-[acyl-carrier protein] (n-C16:1) + NAD
Hydrogen ion + NADH + trans-Dec-2-enoyl-[acyl-carrier protein] => Decanoyl-ACP (n-C10:0ACP) + NAD
Hydrogen ion + NADH + trans-Dodec-2-enoyl-[acyl-carrier protein] => Dodecanoyl-ACP (n-C12:0ACP) + NAD
Hydrogen ion + NADH + trans-Hex-2-enoyl-[acyl-carrier protein] => Hexanoyl-ACP (n-C6:0ACP) + NAD
Hydrogen ion + NADH + trans-Hexadec-2-enoyl-[acyl-carrier protein] => NAD + Palmitoyl-ACP (n-C16:0ACP)
Hydrogen ion + NADH + trans-Oct-2-enoyl-[acyl-carrier protein] => NAD + Octanoyl-ACP (n-C8:0ACP)
Hydrogen ion + NADH + trans-octadec-2-enoyl-[acyl-carrier protein] => NAD + Octadecanoyl-ACP (n-C18:0ACP)
Hydrogen ion + NADH + trans-Tetradec-2-enoyl-[acyl-carrier protein] => Myristoyl-ACP (n-C14:0ACP) + NAD
Hydrogen ion + NADPH + trans-3-cis-11-vacceoyl-[acyl-carrier protein] => NADP + cis-octadec-11-enoyl-[acyl-carrier protein] (n-C18:1)
Hydrogen ion + NADPH + trans-3-cis-5-dodecenoyl-[acyl-carrier protein] => cis-dodec-5-enoyl-[acyl-carrier protein] (n-C12:1) + NADP
Hydrogen ion + NADPH + trans-3-cis-7-myristoleoyl-[acyl-carrier protein] => NADP + cis-tetradec-7-enoyl-[acyl-carrier protein] (n-C14:1)
Hydrogen ion + NADPH + trans-3-cis-9-palmitoleoyl-[acyl-carrier protein] => cis-hexadec-9-enoyl-[acyl-carrier protein] (n-C16:1) + NADP
Hydrogen ion + NADPH + trans-Dec-2-enoyl-[acyl-carrier protein] => Decanoyl-ACP (n-C10:0ACP) + NADP
Hydrogen ion + NADPH + trans-Dodec-2-enoyl-[acyl-carrier protein] => Dodecanoyl-ACP (n-C12:0ACP) + NADP
Hydrogen ion + NADPH + trans-Hex-2-enoyl-[acyl-carrier protein] => Hexanoyl-ACP (n-C6:0ACP) + NADP
Hydrogen ion + NADPH + trans-Hexadec-2-enoyl-[acyl-carrier protein] => NADP + Palmitoyl-ACP (n-C16:0ACP)
Hydrogen ion + NADPH + trans-Oct-2-enoyl-[acyl-carrier protein] => NADP + Octanoyl-ACP (n-C8:0ACP)
Hydrogen ion + NADPH + trans-octadec-2-enoyl-[acyl-carrier protein] => NADP + Octadecanoyl-ACP (n-C18:0ACP)
Hydrogen ion + NADPH + trans-Tetradec-2-enoyl-[acyl-carrier protein] => Myristoyl-ACP (n-C14:0ACP) + NADP
Enoylglutaryl-[acyl-carrier protein] methyl ester + Hydrogen ion + NADPH => Glutaryl-[acyl-carrier protein] methyl ester + NADP
Enoylpimeloyl-[acyl-carrier protein] methyl ester + Hydrogen ion + NADPH => NADP + Pimeloyl-[acyl-carrier protein] methyl ester
Acyl-[acyl-carrier-protein] + NAD => trans-2,3-dehydroacyl-[acyl-carrier-protein] + NADH

## Metabolites
Hydrogen ion; NAD; NADH; NADP; NADPH

## Gene Ontology
Function: acyltransferase activity; binding; catalytic activity; enoyl-[acyl-carrier-protein] reductase (NADH) activity; fatty acid synthase activity; oxidoreductase activity; transferase activity; transferase activity, transferring acyl groups; transferase activity, transferring acyl groups other than amino-acyl groups
Process: carboxylic acid metabolic process; cellular metabolic process; fatty acid biosynthetic process; fatty acid metabolic process; metabolic process; monocarboxylic acid metabolic process; organic acid metabolic process; oxidation reduction; oxoacid metabolic process

## References
PMID 9097039, PMID 8953047, PMID 1364817, PMID 8119879, PMID 9278503, PMID 16738553, PMID 8075395, PMID 10201369, PMID 9298646, PMID 10398587, PMID 10493822

Protein: Enoyl-[acyl-carrier-protein] reductase [NADH] (fabI, b1288, UniProt P0AEK4); also called NADH-dependent enoyl-ACP reductase